AMP biosynthesis via salvage pathway in Bacillus cereus (strain ZK / E33L)

Class: Purine metabolism

Sub-pathway: AMP from ADP
Step 1 of 1: Adenylate kinase, gene adk (BCE33L0125), UniProt Q63H69, EC 2.7.4.3
  AMP + ATP = 2 ADP [RHEA:12973]
  Location: Cytoplasm
  Function: Catalyzes the reversible transfer of the terminal phosphate group between ATP and AMP. Plays an important role in cellular energy homeostasis and in adenine nucleotide metabolism.
  Evidence for the pathway: by sequence model

Sub-pathway: AMP from adenine
Step 1 of 1: Adenine phosphoribosyltransferase, gene apt (BCE33L4152), UniProt Q634D6, EC 2.4.2.7
  AMP + diphosphate = 5-phospho-alpha-D-ribose 1-diphosphate + adenine [RHEA:16609]
  Location: Cytoplasm
  Function: Catalyzes a salvage reaction resulting in the formation of AMP, that is energically less costly than de novo synthesis.
  Evidence for the pathway: by sequence model
